Curated chemical-gene interactions, Comparative Toxicogenomics Database
Organism: Homo sapiens

The compound results in decreased expression of mRNA:
- ACKR3, ADORA2A, AMIGO2, ASNS, BCL2A1, BST2, CCL20, CLGN, COXFA4L2, CXCL1, CXCL2, CXCL3, CXCR4, GBP1, GSDME, HERC5, HERC6, HSD11B1, IFI27, IFI44, IFI44L, IFI6, IFIH1, IFIT1, IFIT3, IL1RN, IL23A, IL6, IRF7, ISG15, ISG20, LAMB3, LY6E, MARCKS, MET, MMP10, MMP12, MX1, NMB, NR4A3, OAS1, OASL, PHGDH, PILRA, PLPP3, PTGS2, RGS4, RIGI, RIPK2, RNF19B, RSAD2, SLC43A3, SLC7A11, SMS, SOD2, STAT4, TLR2, TNFAIP2 (PMID 19192274)
- CXCL8, IL1B, LY96, SOX9, TFPI2, XIST (PMID 17379860)
- CRY1, DBP, NR1D1, PER2 (PMID 16269518)
- CYP2S1 (PMID 22155357)
- GDF5 (PMID 18830904)

The compound results in increased expression of mRNA:
- ANTXR1, AOX1, CCN1, CCN2, CCN5, COL1A1, DIO2, EFEMP1, FBLN1, GPM6B, ID3, NID2, OLFML2B, PRELP, SLC7A8, STS, THBS1, TXNIP (PMID 19192274)
- ARRDC3, CCNG2, CD84, CRIM1, ZBED8, HMGCS1, KLHL24, PDCD4, PLCL1, SLC7A11, SRXN1, VLDLR (PMID 24356939)
- ACSL1, GM2A, PDLIM1 (PMID 17379860)
- BMAL1, PER1 (PMID 16269518)
- CYP3A4 (PMID 12673034)
- TNF (PMID 19233868)

The compound results in decreased expression of protein:
- CCL20, CXCL8, IL6 (PMID 19192274)
- CCL2, VEGFA (PMID 20116850)
- IL4, IL5 (PMID 15821026)
- CXCR2 (PMID 15804745)
- MUC16 (PMID 12169874)
- TGFB1 (PMID 11728950)

The compound results in increased expression of protein:
- ALB, TF (PMID 3404815)
- CCL3, CCL4 (PMID 20116850)
- IGF1 (PMID 16079165)
- PER1 (PMID 16269518)

The compound results in decreased secretion of protein:
- CXCL8, IL1B (PMID 17379860)

The compound results in increased activity of protein:
- NR3C1, NR3C2 (PMID 15362971)

The compound results in decreased susceptibility to protein:
- IGF1 (PMID 16079165)

The compound binds to protein:
- NR3C1 (PMID 14694204)

Interactions in context:
- the compound binds to and results in decreased activity of AR protein (PMID 25752796)
- the compound binds to and results in increased activity of AR protein (PMID 25752796)
- the compound binds to and results in increased activity of AR protein mutant form (PMID 11956172)
- the compound inhibits the reaction [lipopolysaccharide, E coli O55-B5 results in increased secretion of CCL2 protein] (PMID 36416909)
- the compound inhibits the reaction [lipopolysaccharide, E coli O55-B5 results in increased secretion of CCL3 protein] (PMID 36416909)
- [Melphalan co-treated with the compound] results in decreased expression of CD34 protein (PMID 10618687)
- the compound inhibits the reaction [lipopolysaccharide, E coli O55-B5 results in increased secretion of CXCL8 protein] (PMID 36416909)
- the compound results in increased expression of and results in increased activity of HPGD protein (PMID 15680906)
- HSD11B2 protein results in increased metabolism of the compound (PMID 16549198)
- [the compound results in increased susceptibility to Protein Kinase Inhibitors] inhibits the reaction [Antigens, Viral results in increased expression of IFIT1 mRNA] (PMID 28003376)
- [the compound results in increased susceptibility to Protein Kinase Inhibitors] inhibits the reaction [CpG ODN 2216 results in increased expression of IFIT1 mRNA] (PMID 28003376)
- [Protein Kinase Inhibitors results in increased susceptibility to the compound] inhibits the reaction [Antigens, Viral results in increased expression of IFIT1 mRNA] (PMID 28003376)
- [Protein Kinase Inhibitors results in increased susceptibility to the compound] inhibits the reaction [CpG ODN 2216 results in increased expression of IFIT1 mRNA] (PMID 28003376)
- the compound inhibits the reaction [lipopolysaccharide, E coli O55-B5 results in increased secretion of IL12B protein] (PMID 36416909)
- the compound inhibits the reaction [Lipopolysaccharides results in increased secretion of IL1B protein] (PMID 9259316)
- the compound inhibits the reaction [Amiodarone results in increased secretion of IL6 protein] (PMID 11288978)
- KMT2A gene mutant form results in decreased susceptibility to the compound (PMID 14712291)
- NR3C1 protein alternative form affects the susceptibility to the compound (PMID 15704223)
- NR3C1 protein alternative form inhibits the reaction [the compound results in increased activity of NR3C1 protein alternative form] (PMID 15755863)
- the compound binds to and results in increased activity of NR3C1 protein (PMID 11956172)
- the compound inhibits the reaction [Lipopolysaccharides results in increased expression of PLA1A mRNA] (PMID 20573295)
- the compound inhibits the reaction [Lipopolysaccharides results in increased expression of PLA2G4A mRNA] (PMID 20573295)
- the compound inhibits the reaction [lipopolysaccharide, E coli O55-B5 results in increased secretion of TNF protein] (PMID 36416909)

Effects on cell and tissue processes:
- the compound results in decreased alkaline phosphatase activity, in Bone and Bones, Cell Line, Tumor (PMID 35780740)
- the compound results in increased apoptotic process, in Cell Line, Tumor (PMID 10921050)
- the compound results in increased apoptotic process, in Tumor Cells, Cultured (PMID 16840205)
- the compound results in increased apoptotic process, in Lymphocytes, Tumor Cells, Cultured (PMID 17031469)
- Thalidomide promotes the reaction [the compound results in increased apoptotic process], in Tumor Cells, Cultured (PMID 16840205)
- [Thalidomide results in increased susceptibility to the compound] which results in increased apoptotic process, in Lymphocytes, Tumor Cells, Cultured (PMID 17031469)
- the compound results in decreased bone mineralization, in Bone and Bones, Cell Line, Tumor (PMID 35780740)
- the compound results in decreased cell cycle, in Tumor Cells, Cultured (PMID 16840205)
- the compound results in decreased cell cycle, in Lymphocytes, Tumor Cells, Cultured (PMID 17031469)
- Thalidomide affects the reaction [the compound results in decreased cell cycle], in Tumor Cells, Cultured (PMID 16840205)
- Thalidomide affects the reaction [the compound results in decreased cell cycle], in Lymphocytes, Tumor Cells, Cultured (PMID 17031469)
- [Thalidomide co-treated with the compound] inhibits the reaction [FGF2 protein results in increased cell population proliferation], in Retinal Pigment Epithelium, Cells, Cultured (PMID 11399936)
- the compound results in decreased histamine secretion mediated by immunoglobulin, in Basophils, Cells, Cultured (PMID 6180017)
- the compound results in increased leukocyte chemotaxis, in Leukocytes (PMID 5156708)
- the compound results in increased lipid droplet formation, in Hep G2 Cells (PMID 28916286)
- the compound results in increased positive regulation of cell death, in Synovial Membrane, Fibroblasts, Cell Line (PMID 19192274)
- the compound results in increased positive regulation of peroxisome proliferator activated receptor signaling pathway, in Hep G2 Cells, Fibroblasts, Cells, Cultured (PMID 28916286)
- [the compound results in increased positive regulation of response to drug] which results in increased susceptibility to Protein Kinase Inhibitors, in Leukocytes, Mononuclear (PMID 28003376)
- [Protein Kinase Inhibitors results in increased positive regulation of response to drug] which results in increased susceptibility to the compound, in Leukocytes, Mononuclear (PMID 28003376)
- the compound results in increased vasoconstriction, in Blood Vessels (PMID 6958496)

Compound: Prednisolone (MeSH D011239)
